Curated chemical-gene interactions, Comparative Toxicogenomics Database (part 14 of 14)
Organism: Homo sapiens

- [the compound co-treated with 2-methyl-2H-pyrazole-3-carboxylic acid (2-methyl-4-o-tolylazophenyl)amide] results in decreased expression of ZSCAN21 mRNA (PMID 29704546)
- [the compound co-treated with 2-methyl-2H-pyrazole-3-carboxylic acid (2-methyl-4-o-tolylazophenyl)amide] results in decreased expression of ZSCAN29 mRNA (PMID 29704546)
- [the compound co-treated with 2-methyl-2H-pyrazole-3-carboxylic acid (2-methyl-4-o-tolylazophenyl)amide] results in decreased expression of ZXDC mRNA (PMID 29704546)
- [the compound co-treated with 2-methyl-2H-pyrazole-3-carboxylic acid (2-methyl-4-o-tolylazophenyl)amide] results in decreased expression of ZZZ3 mRNA (PMID 29704546)

Effects on cell and tissue processes:
- the compound results in increased actin filament polymerization, in Fetus, Lung, Fibroblasts, Cell Line (PMID 27697457)
- BMP2 protein inhibits the reaction [the compound results in decreased alkaline phosphatase activity], in Fetus, Palate, Mesoderm, Cells, Cultured (PMID 31887333)
- the compound results in decreased alkaline phosphatase activity, in Bone Marrow, Mesenchymal Stem Cells (PMID 28011154)
- the compound results in decreased alkaline phosphatase activity, in Bone and Bones, Mesenchymal Stem Cells, Cells, Cultured (PMID 30203000)
- the compound results in decreased alkaline phosphatase activity, in Fetus, Palate, Mesoderm, Cells, Cultured (PMID 31887333)
- TGFB1 protein inhibits the reaction [the compound results in decreased alkaline phosphatase activity], in Fetus, Palate, Mesoderm, Cells, Cultured (PMID 31887333)
- the compound results in decreased apoptotic DNA fragmentation, in Mammary Glands, Human, Cell Line, Tumor (PMID 16213648)
- the compound results in decreased apoptotic DNA fragmentation, in Hepatocytes, Cell Line, Tumor (PMID 19520675)
- the compound results in increased apoptotic DNA fragmentation, in T-Lymphocytes, Cell Line, Tumor (PMID 9677421)
- 1,10-phenanthroline inhibits the reaction [the compound results in decreased apoptotic process], in Mammary Glands, Human, Cell Line, Tumor (PMID 16213648)
- 1,2-bis(2-aminophenoxy)ethane N,N,N',N'-tetraacetic acid acetoxymethyl ester inhibits the reaction [the compound results in increased apoptotic process], in T-Lymphocytes, Cell Line (PMID 19167453)
- 2-(2-amino-3-methoxyphenyl)-4H-1-benzopyran-4-one inhibits the reaction [the compound results in decreased apoptotic process], in Mammary Glands, Human, Cell Line, Tumor (PMID 16213648)
- 3'-methoxy-4'-nitroflavone inhibits the reaction [the compound results in decreased apoptotic process], in Mammary Glands, Human, Cell Line, Tumor (PMID 12668121)
- AG 1879 inhibits the reaction [the compound results in decreased apoptotic process], in Mammary Glands, Human, Cell Line, Tumor (PMID 16213648)
- alpha-naphthoflavone inhibits the reaction [the compound results in decreased apoptotic process], in Mammary Glands, Human, Cell Line, Tumor (PMID 16213648)
- CGP 77675 inhibits the reaction [the compound results in decreased apoptotic process], in Mammary Glands, Human, Cell Line, Tumor (PMID 16213648)
- fostriecin inhibits the reaction [the compound inhibits the reaction [Benzo(a)pyrene results in increased apoptotic process]], in Hep G2 Cells (PMID 24954032)
- Genistein inhibits the reaction [the compound results in increased apoptotic process], in T-Lymphocytes, Cell Line, Tumor (PMID 9677421)
- Okadaic Acid inhibits the reaction [the compound inhibits the reaction [Benzo(a)pyrene results in increased apoptotic process]], in Hep G2 Cells (PMID 24954032)
- RTKI cpd inhibits the reaction [the compound results in decreased apoptotic process], in Mammary Glands, Human, Cell Line, Tumor (PMID 11309286)
- the compound inhibits the reaction [Benzo(a)pyrene results in increased apoptotic process], in Hep G2 Cells (PMID 24954032)
- the compound inhibits the reaction [Hydrogen Peroxide results in increased apoptotic process], in Mammary Glands, Human, Cell Line, Tumor (PMID 16213648)
- the compound inhibits the reaction [Ionomycin results in increased apoptotic process], in Mammary Glands, Human, Cell Line, Tumor (PMID 16213648)
- the compound inhibits the reaction [Paraquat results in increased apoptotic process], in Mammary Glands, Human, Cell Line, Tumor (PMID 16213648)
- the compound inhibits the reaction [Staurosporine results in increased apoptotic process], in Mammary Glands, Human, Cell Line, Tumor (PMID 16213648)
- the compound results in decreased apoptotic process, in Mammary Glands, Human, Cell Line, Tumor (PMID 10783307, 11309286, 12668121)
- the compound results in decreased apoptotic process, in Hepatocytes, Cell Line, Tumor (PMID 19520675)
- the compound results in decreased apoptotic process, in U937 Cells (PMID 17823287)
- the compound results in increased apoptotic process, in T-Lymphocytes, Cell Line, Tumor (PMID 9677421)
- the compound results in increased apoptotic process, in Jurkat Cells (PMID 9677421)
- the compound results in increased apoptotic process, in T-Lymphocytes, Cell Line (PMID 19167453)
- the compound results in increased apoptotic process, in Granulosa Cells (PMID 9751521)
- U 0126 inhibits the reaction [the compound results in decreased apoptotic process], in Mammary Glands, Human, Cell Line, Tumor (PMID 16213648)
- W 7 inhibits the reaction [the compound results in increased apoptotic process], in T-Lymphocytes, Cell Line (PMID 19167453)
- the compound results in decreased B cell lineage commitment, in Hematopoietic Stem Cells, Cells, Cultured (PMID 28049042)
- the compound results in decreased bone mineralization, in Fetus, Palate, Mesoderm, Cells, Cultured (PMID 31887333)
- the compound results in increased calcium-mediated signaling, in T-Lymphocytes, Cell Line (PMID 19167453)
- alpha-naphthoflavone inhibits the reaction [the compound results in decreased cell cycle], in Neurons, Cell Line, Tumor (PMID 15157999)
- Methoxsalen inhibits the reaction [the compound results in decreased cell cycle], in Neurons, Cell Line, Tumor (PMID 15157999)
- the compound results in decreased cell cycle, in Neurons, Cell Line, Tumor (PMID 15157999)
- AHR mutant form inhibits the reaction [the compound results in increased cell death], in Arteries, Endothelial Cells (PMID 26275813)
- [Mitomycin co-treated with the compound] results in increased cell death, in Mammary Glands, Human, Cell Line, Tumor (PMID 16226770)
- [Oxygen deficiency co-treated with the compound] results in increased cell death, in Mammary Glands, Human, Cell Line, Tumor (PMID 16226770)
- the compound results in increased cell death, in Mammary Glands, Human, Cell Line, Tumor (PMID 17669606)
- the compound results in increased cell death, in Human Umbilical Vein Endothelial Cells (PMID 26275813)
- the compound results in increased cell death, in Arteries, Endothelial Cells (PMID 26275813)
- the compound results in decreased cell growth, in Pulmonary Artery, Epithelial Cells (PMID 29140133)
- 2-methyl-2H-pyrazole-3-carboxylic acid (2-methyl-4-o-tolylazophenyl)amide inhibits the reaction [the compound results in increased cell migration], in Fetus, Lung, Fibroblasts, Cell Line (PMID 27697457)
- AHR mutant form inhibits the reaction [the compound results in decreased cell migration], in Arteries, Endothelial Cells (PMID 26275813)
- N-(2-cyclohexyloxy-4-nitrophenyl)methanesulfonamide inhibits the reaction [the compound results in increased cell migration], in Fetus, Lung, Fibroblasts, Cell Line (PMID 27697457)
- the compound results in decreased cell migration, in Arteries, Endothelial Cells (PMID 26275813)
- the compound results in increased cell migration, in Fetus, Lung, Fibroblasts, Cell Line (PMID 27697457)
- zileuton inhibits the reaction [the compound results in increased cell migration], in Fetus, Lung, Fibroblasts, Cell Line (PMID 27697457)
- 2-(2-amino-3-methoxyphenyl)-4H-1-benzopyran-4-one inhibits the reaction [the compound results in increased cell population proliferation], in Fetus, Palate, Cells, Cultured (PMID 26971374)
- 2-(4-morpholinyl)-8-phenyl-4H-1-benzopyran-4-one inhibits the reaction [the compound results in increased cell population proliferation], in Fetus, Palate, Epithelial Cells, Cells, Cultured (PMID 27312872)
- 4-((3-bromophenyl)amino)-6,7-dimethoxyquinazoline inhibits the reaction [the compound results in increased cell population proliferation], in Epidermis, Keratinocytes (PMID 27117977)
- AHR mutant form inhibits the reaction [the compound results in decreased cell population proliferation], in Arteries, Endothelial Cells (PMID 26275813)
- AHR protein affects the reaction [the compound results in increased cell population proliferation], in Fetus, Palate, Epithelial Cells, Cells, Cultured (PMID 27312872)
- RTKI cpd inhibits the reaction [the compound results in increased cell population proliferation], in Fetus, Palate, Cells, Cultured (PMID 26971374)
- SB 203580 inhibits the reaction [the compound results in increased cell population proliferation], in Fetus, Palate, Cells, Cultured (PMID 26971374)
- [the compound binds to and results in increased activity of AHR protein] inhibits the reaction [Estradiol results in increased cell population proliferation], in Endometrium, Cell Line, Tumor (PMID 10411295)
- [the compound co-treated with Estradiol] results in decreased cell population proliferation, in Osteoblasts, Cell Line, Tumor (PMID 17978469)
- the compound inhibits the reaction [Estradiol results in increased cell population proliferation], in Mammary Glands, Human, Cell Line, Tumor (PMID 15465647, 2278856, 8384872)
- the compound results in decreased cell population proliferation, in HeLa Cells (PMID 20623010)
- the compound results in decreased cell population proliferation, in Neurons, Cell Line, Tumor (PMID 15157999)
- the compound results in decreased cell population proliferation, in Mammary Glands, Human, Cell Line, Tumor (PMID 2278856)
- the compound results in decreased cell population proliferation, in Human Umbilical Vein Endothelial Cells (PMID 26275813)
- the compound results in decreased cell population proliferation, in Arteries, Endothelial Cells (PMID 26275813)
- the compound results in increased cell population proliferation, in Hepatic Stellate Cells, Cell Line (PMID 26860701)
- the compound results in increased cell population proliferation, in Epidermis, Keratinocytes (PMID 27117977)
- the compound results in increased cell population proliferation, in Fetus, Palate, Epithelial Cells, Cells, Cultured (PMID 27312872)
- the compound results in increased cell population proliferation, in Fetus, Palate, Cells, Cultured (PMID 26971374)
- Wortmannin inhibits the reaction [the compound results in increased cell population proliferation], in Hepatic Stellate Cells, Cell Line (PMID 26860701)
- 2-methyl-2H-pyrazole-3-carboxylic acid (2-methyl-4-o-tolylazophenyl)amide inhibits the reaction [the compound affects cellular calcium ion homeostasis], in Fetus, Lung, Fibroblasts, Cell Line (PMID 27697457)
- AHR protein affects the reaction [the compound affects cellular calcium ion homeostasis], in Fetus, Lung, Fibroblasts, Cell Line (PMID 27697457)
- the compound affects cellular calcium ion homeostasis, in Fetus, Lung, Fibroblasts, Cell Line (PMID 27697457)
- the compound affects cellular calcium ion homeostasis, in Bronchi, Epithelial Cells, Cell Line (PMID 24469321)
- the compound results in decreased cellular metabolic process, in Fetus, Palate, Mesoderm, Cells, Cultured (PMID 31887333)
- the compound affects ceramide biosynthetic process, in Neurons, Cell Line, Tumor (PMID 34627992)
- [the compound affects ceramide biosynthetic process] which results in decreased abundance of ceramide 1-phosphate, in Neurons, Cell Line, Tumor (PMID 34627992)
- the compound results in increased DNA catabolic process, in Mammary Glands, Human, Cell Line, Tumor (PMID 17669606)
- the compound results in increased DNA hypomethylation, in Bone Marrow, Mesenchymal Stem Cells (PMID 28011154)
- [the compound results in decreased expression of CDH1 protein] which affects epithelial to mesenchymal transition, in Fetus, Palate, Cells, Cultured (PMID 26971374)
- [the compound results in decreased expression of KRT14 protein] which affects epithelial to mesenchymal transition, in Fetus, Palate, Cells, Cultured (PMID 26971374)
- [the compound results in increased expression of FN1 protein] which affects epithelial to mesenchymal transition, in Fetus, Palate, Cells, Cultured (PMID 26971374)
- [the compound results in increased expression of VIM protein] which affects epithelial to mesenchymal transition, in Fetus, Palate, Cells, Cultured (PMID 26971374)
- [the compound co-treated with Estradiol] affects estrogen metabolic process, in MCF-7 Cells (PMID 32986415)
- [[the compound co-treated with Estradiol] affects estrogen metabolic process] which results in increased abundance of 2-methoxyestrone, in MCF-7 Cells (PMID 32986415)
- [[the compound co-treated with Estradiol] affects estrogen metabolic process] which results in increased abundance of 4-hydroxyestrone-4-methyl ether, in MCF-7 Cells (PMID 32986415)
- the compound affects fat cell differentiation, in Bone and Bones, Mesenchymal Stem Cells, Cells, Cultured (PMID 30203000)
- AHR protein promotes the reaction [the compound results in increased glucose metabolic process], in Hepatocytes, Cell Line, Tumor (PMID 31520823)
- AHR protein promotes the reaction [[the compound results in increased glucose metabolic process] which results in decreased abundance of Glucose], in Hepatocytes, Cell Line, Tumor (PMID 31520823)
- the compound promotes the reaction [Endosulfan results in increased glucose metabolic process], in Hepatocytes, Cell Line, Tumor (PMID 31520823)
- the compound promotes the reaction [[Endosulfan results in increased glucose metabolic process] which results in decreased abundance of Glucose], in Hepatocytes, Cell Line, Tumor (PMID 31520823)
- the compound results in increased glucose metabolic process, in Hepatocytes, Cell Line, Tumor (PMID 31520823)
- [the compound results in increased glucose metabolic process] which results in decreased abundance of Glucose, in Hepatocytes, Cell Line, Tumor (PMID 31520823)
- [the compound results in increased glucose metabolic process] which results in decreased abundance of Glycogen, in Hepatocytes, Cell Line, Tumor (PMID 31520823)
- [[Defoliants, Chemical results in increased abundance of Agent Orange] which results in increased abundance of the compound] which results in increased hypermethylation of CpG island, in Blood (PMID 33849548)
- [[Defoliants, Chemical results in increased abundance of Agent Orange] which results in increased abundance of the compound] which results in increased hypomethylation of CpG island, in Adipose Tissue (PMID 33849548)
- [[Defoliants, Chemical results in increased abundance of Agent Orange] which results in increased abundance of the compound] which results in increased hypomethylation of CpG island, in Blood (PMID 33849548)
- 2-methyl-2H-pyrazole-3-carboxylic acid (2-methyl-4-o-tolylazophenyl)amide inhibits the reaction [the compound inhibits the reaction [[CD40LG protein co-treated with IL4 protein] results in increased IgG immunoglobulin complex, circulating]], in B-Lymphocytes, Cell Line, Tumor (PMID 38526216)
- the compound inhibits the reaction [[CD40LG protein co-treated with IL4 protein] results in increased IgG immunoglobulin complex, circulating], in B-Lymphocytes, Cell Line, Tumor (PMID 38526216)
- the compound results in decreased immunoglobulin production, in B-Lymphocytes (PMID 27473338)
- LCK promotes the reaction [the compound results in decreased immunoglobulin production involved in immunoglobulin-mediated immune response], in B-Lymphocytes (PMID 29860352)
- the compound results in decreased immunoglobulin production involved in immunoglobulin-mediated immune response, in B-Lymphocytes (PMID 29860352)
- the compound results in increased keratinization, in Skin, Keratinocytes (PMID 24576722)
- TIMP1 protein inhibits the reaction [the compound results in increased keratinization], in Skin, Keratinocytes (PMID 24576722)
- the compound results in increased leukotriene B4 biosynthetic process, in Fetus, Lung, Fibroblasts, Cell Line (PMID 27697457)
- the compound results in decreased lipid biosynthetic process, in Sebaceous Glands, Cell Line, Transformed (PMID 27544633)
- the compound results in decreased lipid biosynthetic process, in Bone Marrow, Mesenchymal Stem Cells (PMID 28011154)
- sulfo-N-succinimidyl oleate inhibits the reaction [the compound results in increased lipid droplet formation], in Liver, Cell Line, Tumor, Lipid Droplets (PMID 36534932)
- the compound results in increased lipid droplet formation, in Liver, Cell Line, Tumor, Lipid Droplets (PMID 36534932)
- the compound results in increased macrophage differentiation, in THP-1 Cells (PMID 32796029)
- [the compound results in increased macrophage differentiation] inhibits the reaction [PAM2-CSK4 results in increased expression of CXCL10 mRNA], in THP-1 Cells (PMID 32796029)
- [the compound results in increased macrophage differentiation] inhibits the reaction [PAM2-CSK4 results in increased expression of IFIT2 mRNA], in THP-1 Cells (PMID 32796029)
- [the compound results in increased macrophage differentiation] inhibits the reaction [PAM2-CSK4 results in increased expression of IFNB1 mRNA], in THP-1 Cells (PMID 32796029)
- [the compound results in increased macrophage differentiation] inhibits the reaction [PAM2-CSK4 results in increased expression of IRF7 mRNA], in THP-1 Cells (PMID 32796029)
- [the compound results in increased macrophage differentiation] inhibits the reaction [PAM2-CSK4 results in increased expression of ISG15 mRNA], in THP-1 Cells (PMID 32796029)
- [the compound results in increased macrophage differentiation] inhibits the reaction [PAM2-CSK4 results in increased expression of ISG15 protein], in THP-1 Cells (PMID 32796029)
- [the compound results in increased macrophage differentiation] inhibits the reaction [PAM2-CSK4 results in increased expression of RSAD2 mRNA], in THP-1 Cells (PMID 32796029)
- [the compound results in increased macrophage differentiation] inhibits the reaction [Pam(3)CSK(4) peptide results in increased expression of ISG15 protein], in THP-1 Cells (PMID 32796029)
- the compound results in increased membrane lipid catabolic process, in Erythrocytes (PMID 15213807)
- the compound inhibits the reaction [Nocodazole results in decreased mitotic cell cycle], in HeLa Cells (PMID 11479202)
- the compound results in increased mitotic cell cycle process, in Fetus, Palate, Epithelial Cells, Cells, Cultured (PMID 27312872)
- N-(2-(3H-indol-3-yl)ethyl)-9-isopropyl-2-(5-methyl-3-pyridyl)purin-6-amine inhibits the reaction [the compound results in increased negative regulation of alkaline phosphatase activity], in Bone and Bones, Mesenchymal Stem Cells, Cells, Cultured (PMID 30203000)
- the compound results in increased negative regulation of alkaline phosphatase activity, in Bone and Bones, Mesenchymal Stem Cells, Cells, Cultured (PMID 30203000)
- 2-chlorodibenzo-4-dioxin inhibits the reaction [the compound results in increased negative regulation of B cell activation], in B-Lymphocytes (PMID 25543051)
- AHR affects the reaction [the compound results in increased negative regulation of B cell activation], in B-Lymphocytes (PMID 25543051)
- [[the compound results in increased expression of BCL6 protein] which results in decreased expression of CD69 protein] which results in decreased negative regulation of B cell activation, in B-Lymphocytes (PMID 25543051)
- [[the compound results in increased expression of BCL6 protein] which results in decreased expression of CD80 protein] which results in decreased negative regulation of B cell activation, in B-Lymphocytes (PMID 25543051)
- the compound results in increased negative regulation of B cell activation, in B-Lymphocytes (PMID 25543051)
- the compound results in increased negative regulation of B cell differentiation, in B-Lymphocytes (PMID 25543051)
- the compound promotes the reaction [tangeretin results in increased negative regulation of cell population proliferation], in MCF-7 Cells (PMID 29626627)
- 2-methyl-2H-pyrazole-3-carboxylic acid (2-methyl-4-o-tolylazophenyl)amide inhibits the reaction [the compound results in increased negative regulation of humoral immune response mediated by circulating immunoglobulin], in B-Lymphocytes (PMID 29462421)
- the compound results in increased negative regulation of humoral immune response mediated by circulating immunoglobulin, in B-Lymphocytes (PMID 29462421)
- 2-methyl-2H-pyrazole-3-carboxylic acid (2-methyl-4-o-tolylazophenyl)amide inhibits the reaction [the compound results in increased negative regulation of immunoglobulin production], in B-Lymphocytes (PMID 29462421)
- the compound results in increased negative regulation of immunoglobulin production, in B-Lymphocytes (PMID 29462421)
- the compound results in increased negative regulation of osteoblast differentiation, in Bone and Bones, Mesenchymal Stem Cells, Cells, Cultured (PMID 30203000)
- [the compound binds to and results in increased activity of AHR protein] which results in increased nuclear aryl hydrocarbon receptor complex, in Sebaceous Glands, Cell Line (PMID 31225620)
- the compound results in decreased osteoblast differentiation, in Bone and Bones, Mesenchymal Stem Cells, Cells, Cultured (PMID 36370075)
- 4-(4-fluorophenyl)-2-(4-hydroxyphenyl)-5-(4-pyridyl)imidazole inhibits the reaction [[the compound co-treated with thrombin receptor-activating peptide SFLLRNPNDKY analog] results in increased platelet aggregation], in Blood Platelets (PMID 25797602)
- alpha-naphthoflavone inhibits the reaction [[the compound co-treated with thrombin receptor-activating peptide SFLLRNPNDKY analog] results in increased platelet aggregation], in Blood Platelets (PMID 25797602)
- [the compound co-treated with thrombin receptor-activating peptide SFLLRNPNDKY analog] results in increased platelet aggregation, in Blood Platelets (PMID 25797602)
- [WWTR1 affects the susceptibility to the compound] which results in increased positive regulation of apoptotic process, in Liver, Cell Line (PMID 31536130)
- [YAP1 affects the susceptibility to the compound] which results in increased positive regulation of apoptotic process, in Liver, Cell Line (PMID 31536130)
- the compound results in decreased positive regulation of B cell activation, in B-Lymphocytes, Cells, Cultured (PMID 27546522)
- [the compound binds to and results in increased activity of AHR protein] which results in decreased positive regulation of B cell differentiation, in Hematopoietic Stem Cells, Cells, Cultured (PMID 28049042)
- AHR protein promotes the reaction [the compound results in increased positive regulation of cell death], in Neural Stem Cells, Cell Line, Tumor (PMID 27392949)
- Resveratrol inhibits the reaction [the compound results in increased positive regulation of cell death], in Neural Stem Cells, Cell Line, Tumor (PMID 27392949)
- the compound results in increased positive regulation of cell death, in Hep G2 Cells (PMID 25686467)
- the compound results in increased positive regulation of cell death, in Neural Stem Cells, Cell Line, Tumor (PMID 27392949)
- AHR protein promotes the reaction [[the compound co-treated with mono-(2-ethylhexyl)phthalate] results in increased positive regulation of cell migration], in MCF-7 Cells (PMID 33027880)
- AHR protein promotes the reaction [the compound results in increased positive regulation of cell migration], in MCF-7 Cells (PMID 33027880)
- the compound inhibits the reaction [mono-(2-ethylhexyl)phthalate results in increased positive regulation of cell migration], in MCF-7 Cells (PMID 33027880)
- the compound results in increased positive regulation of cell migration, in MCF-7 Cells (PMID 33027880)
- the compound results in increased positive regulation of cell population proliferation, in Liver, Cell Line (PMID 31536130)
- AHR protein polymorphism affects the reaction [the compound results in decreased positive regulation of immunoglobulin production], in B-Lymphocytes, Cell Line (PMID 27535091)
- the compound results in decreased positive regulation of immunoglobulin production, in B-Lymphocytes, Cell Line (PMID 27535091)
- Oxygen deficiency inhibits the reaction [the compound results in increased positive regulation of oxidoreductase activity], in Hep G2 Cells (PMID 33811995)
- the compound results in increased positive regulation of oxidoreductase activity, in Hep G2 Cells (PMID 33811995)
- [the compound results in increased positive regulation of reactive oxygen species biosynthetic process] which results in increased abundance of Reactive Oxygen Species, in Liver, Cell Line, Tumor (PMID 36534932)
- [[[the compound results in increased positive regulation of reactive oxygen species biosynthetic process] which results in increased abundance of Reactive Oxygen Species] which results in increased activity of PRKAA1 protein] which results in increased expression of CD36 protein, in Liver, Cell Line, Tumor (PMID 36534932)
- the compound results in decreased positive regulation of somatic stem cell population maintenance, in Hematopoietic Stem Cells, Cells, Cultured (PMID 28049042)
- Resveratrol inhibits the reaction [the compound affects positive regulation of transcription initiation by RNA polymerase II], in Hep G2 Cells (PMID 23419638)
- the compound affects positive regulation of transcription initiation by RNA polymerase II, in Hep G2 Cells (PMID 23419638)
- the compound results in increased prostaglandin biosynthetic process, in Fetus, Lung, Fibroblasts, Cell Line (PMID 27697457)
- the compound results in increased protein-DNA complex assembly, in Hep G2 Cells (PMID 25082669)
- the compound results in increased protein import into nucleus, in Aorta, Endothelial Cells, Cells, Cultured (PMID 21652769)
- [the compound results in increased protein import into nucleus] which results in increased transport of AHR protein, in Aorta, Endothelial Cells, Cells, Cultured (PMID 21652769)
- AQP3 affects the reaction [the compound results in decreased regulation of cell migration], in Hep G2 Cells (PMID 26454884)
- the compound results in decreased regulation of cell migration, in Hep G2 Cells (PMID 26454884)
- AQP3 affects the reaction [the compound results in decreased regulation of cell morphogenesis], in Hep G2 Cells (PMID 26454884)
- the compound results in decreased regulation of cell morphogenesis, in Hep G2 Cells (PMID 26454884)
- AQP3 affects the reaction [the compound results in decreased regulation of cell shape], in Hep G2 Cells (PMID 26454884)
- the compound results in decreased regulation of cell shape, in Hep G2 Cells (PMID 26454884)
- the compound affects regulation of DNA methylation, in Spermatozoa (PMID 29550351)
- 2-methyl-2H-pyrazole-3-carboxylic acid (2-methyl-4-o-tolylazophenyl)amide inhibits the reaction [the compound affects the reaction [[CD40LG protein co-treated with IL4 protein] affects regulation of isotype switching to IgG isotypes]], in B-Lymphocytes, Cell Line, Tumor (PMID 38526216)
- the compound affects the reaction [[CD40LG protein co-treated with IL4 protein] affects regulation of isotype switching to IgG isotypes], in B-Lymphocytes, Cell Line, Tumor (PMID 38526216)
- [Mitomycin co-treated with the compound] results in increased response to oxidative stress, in Mammary Glands, Human, Cell Line, Tumor (PMID 16226770)
- the compound results in increased response to oxidative stress, in Erythrocytes (PMID 15213807)
- the compound results in increased response to oxidative stress, in Mammary Glands, Human, Cell Line, Tumor (PMID 17669606)
- the compound affects signal transduction involved in regulation of gene expression, in Hep G2 Cells (PMID 23419638)
- the compound results in decreased spermatogenesis, in Spermatozoa (PMID 27713107)
- the compound results in decreased sperm motility, in Spermatozoa (PMID 27713107)
- the compound results in increased stress fiber assembly, in Fetus, Lung, Fibroblasts, Cell Line (PMID 27697457)
- the compound results in increased stress fiber assembly, in Lung, Fibroblasts, Cell Line (PMID 27697457)
- ENTPD1 protein affects the reaction [the compound promotes the reaction [TGFB1 protein results in increased T cell activation involved in immune response]], in T-Lymphocytes (PMID 27783946)
- ENTPD1 protein affects the reaction [the compound results in increased T cell activation involved in immune response], in Blood, T-Lymphocytes (PMID 27783946)
- the compound promotes the reaction [TGFB1 protein results in increased T cell activation involved in immune response], in T-Lymphocytes (PMID 27783946)
- the compound results in increased T cell activation involved in immune response, in Blood, T-Lymphocytes (PMID 27783946)
- the compound results in decreased testosterone biosynthetic process, in Serum (PMID 17107848)
- the compound results in increased tissue remodeling, in Skin, Keratinocytes (PMID 24576722)
- TIMP1 protein inhibits the reaction [the compound results in increased tissue remodeling], in Skin, Keratinocytes (PMID 24576722)

Compound: Tetrachlorodibenzodioxin (MeSH D013749)
